N-(4-cyanophenyl)-2-(4-(2,3,6,7-tetrahydro-2,6-dioxo-1,3-dipropyl-1H-purin-8-yl)-phenoxy)acetamide
Mus musculus, Comparative Toxicogenomics Database, MeSH C423842

Interactions in context:
- N-(4-cyanophenyl)-2-(4-(2,3,6,7-tetrahydro-2,6-dioxo-1,3-dipropyl-1H-purin-8-yl)-phenoxy)acetamide inhibits the reaction [Adenosine-5'-(N-ethylcarboxamide) inhibits the reaction [Cyclosporine results in decreased expression of VEGFA mRNA]] (PMID 26311998)
- N-(4-cyanophenyl)-2-(4-(2,3,6,7-tetrahydro-2,6-dioxo-1,3-dipropyl-1H-purin-8-yl)-phenoxy)acetamide inhibits the reaction [Adenosine-5'-(N-ethylcarboxamide) inhibits the reaction [Cyclosporine results in decreased expression of VEGFA protein]] (PMID 26311998)
